Prpf4b (MGI:MGI:109584)
GO-CAM causal activity model. Organism: Mus musculus.

Annotated activities:
- Prpf4b has protein kinase activity [PMID 9102632]
Other statements:
- Prpf4b (located in chromosome) [PMID 9701556]